MARCHF6: pathway-derived functional interactions
Reactome functional interaction network. Organism: Homo sapiens.

MARCHF6 acts on [catalysis] RPS27A, UBA52, UBB, UBC.
MARCHF6 is functionally linked, without direction, to [same complex] DERL2, OS9, SEL1L.